Ceramide and Sphingosine 1-Phosphate in Liver Diseases
Ceramide and Sphingosine 1-Phosphate in Liver Diseases. Woo-Jae Park, et al. Mol Cells. 2020 May 31;43(5):419-430. PMC7264474, F1

(A) Ceramide is generated by a de novo synthetic pathway and further metabolized via a salvage pathway. Once synthesized, ceramide is converted to either glucosylceramide or sphingomyelin by adding glucose or phosphocholine, respectively. Ceramide is degraded via a catabolic pathway to sphingosine is phosphorylated by sphingosine kinase (SphK), which can be degraded by S1P lyase. (B) Ceramide is synthesized by adding fatty acyl CoA to the long chain bases (sphingosine or sphinganine) and further metabolized to ceramide 1-phosphate (by phosphorylation), sphingomyelin (by adding phosphocholine), glucosylceramide (by adding glucose), and complexed glycoceramide (by adding various sugars). Ceramide is also degraded to sphingosine, which can be phosphorylated to S1P. GCS, glucosylceramide synthase; GBA, glucocerebrosidase; SMase, sphingomyelinase; SMS, sphingomyelin synthase; SPT, serine palmitoyltransferase; KDHR, 3-keto-dehydrosphingosine reductase; CerS, ceramide synthase; DES, dihydroceramide desaturase; S1P lyase, sphingosine-1-phosphate lyase; SphK, sphingosine kinase; SPP, S1P-specific phosphatases; LPP, lipid phosphate phosphatase.

Candidate Homo sapiens genes, from OCR of the figure and alias matching: CERS1, CERS6, CERS5, CERS3, CERS2, CERS4, SPP1, SPP2, SPHK2, SPHK1, ACY1
Candidate Mus musculus genes, from OCR of the figure and alias matching: Spt, Cers1, Cers6, Cers5, Cers3, Cers2, Cers4, Spp1, Spp2, Sphk2, Sphk1, Acy1
